N4x-N4y:*-C1a:C8y+C8y-C8y+C8y
KEGG reaction class RC00334 (atom-type changes at the reaction centre, the different atoms and the matched atoms)

Substrate-product pairs:
- Theobromine / Caffeine
- 1,7-Dimethylxanthine / 7-Methylxanthine
- Caffeine / 1,7-Dimethylxanthine
- Theobromine / 7-Methylxanthine
- Xanthine / 3-Methylxanthine
- Xanthine / 1-Methylxanthine
- Theophylline / 3-Methylxanthine
- Theophylline / 1-Methylxanthine
- 7-[(3S)-(3-Amino-3-carboxypropyl)]wyosine in tRNA(Phe) / 7-[(3S)-3-Amino-3-carboxypropyl]-4-demethylwyosine in tRNA(Phe)
- tRNA guanine / tRNA containing N1-methylguanine
- 1,6-Didemethyltoxoflavin / Reumycin

Reactions:
- Caffeine + NADPH + H+ + Oxygen <=> Theobromine + NADP+ + Formaldehyde + H2O (R07956)
- 1,7-Dimethylxanthine + NADPH + H+ + Oxygen <=> 7-Methylxanthine + NADP+ + Formaldehyde + H2O (R07958)
- Caffeine + NADPH + Oxygen + H+ <=> 1,7-Dimethylxanthine + NADP+ + Formaldehyde + H2O (R07939)
- Theobromine + NADH + H+ + Oxygen <=> 7-Methylxanthine + NAD+ + Formaldehyde + H2O (R07961)
- 3-Methylxanthine + NADH + H+ + Oxygen <=> Xanthine + NAD+ + Formaldehyde + H2O (R07967)
- Caffeine + NADH + H+ + Oxygen <=> 1,7-Dimethylxanthine + NAD+ + Formaldehyde + H2O (R07954)
- S-Adenosyl-L-methionine + 7-Methylxanthine <=> S-Adenosyl-L-homocysteine + Theobromine (R07919)
- Caffeine + NADH + H+ + Oxygen <=> Theobromine + NAD+ + Formaldehyde + H2O (R07955)
- 1-Methylxanthine + NADPH + H+ + Oxygen <=> Xanthine + NADP+ + Formaldehyde + H2O (R07970)
- Theophylline + NADH + H+ + Oxygen <=> 3-Methylxanthine + NAD+ + Formaldehyde + H2O (R07973)
- 1,7-Dimethylxanthine + NADH + H+ + Oxygen <=> 7-Methylxanthine + NAD+ + Formaldehyde + H2O (R07957)
- 3-Methylxanthine + NADPH + H+ + Oxygen <=> Xanthine + NADP+ + Formaldehyde + H2O (R07968)
- Theophylline + NADH + H+ + Oxygen <=> 1-Methylxanthine + NAD+ + Formaldehyde + H2O (R07975)
- S-Adenosyl-L-methionine + 1,7-Dimethylxanthine <=> S-Adenosyl-L-homocysteine + Caffeine (R07921)
- Theophylline + NADPH + H+ + Oxygen <=> 1-Methylxanthine + NADP+ + Formaldehyde + H2O (R07976)
- Theobromine + NADPH + H+ + Oxygen <=> 7-Methylxanthine + NADP+ + Formaldehyde + H2O (R07962)
- Theophylline + NADPH + H+ + Oxygen <=> 3-Methylxanthine + NADP+ + Formaldehyde + H2O (R07974)
- 1-Methylxanthine + NADH + H+ + Oxygen <=> Xanthine + NAD+ + Formaldehyde + H2O (R07969)
- S-Adenosyl-L-methionine + 7-[(3S)-3-Amino-3-carboxypropyl]-4-demethylwyosine in tRNA(Phe) <=> S-Adenosyl-L-homocysteine + 7-[(3S)-(3-Amino-3-carboxypropyl)]wyosine in tRNA(Phe) (R10498)
- S-Adenosyl-L-methionine + tRNA guanine <=> S-Adenosyl-L-homocysteine + tRNA containing N1-methylguanine (R00597)
- S-Adenosyl-L-methionine + Theobromine <=> S-Adenosyl-L-homocysteine + Caffeine (R07920)
- S-Adenosyl-L-methionine + 1,6-Didemethyltoxoflavin <=> S-Adenosyl-L-homocysteine + Reumycin (R12157)
- S-Adenosyl-L-methionine + 7-Methylxanthine <=> S-Adenosyl-L-homocysteine + 1,7-Dimethylxanthine (R07922)

Pathways:
- Caffeine metabolism (rn00232)
- Metabolic pathways (rn01100)
- Biosynthesis of secondary metabolites (rn01110)
- Microbial metabolism in diverse environments (rn01120)

Orthologs:
- tRNA (guanine37-N1)-methyltransferase [EC:2.1.1.228] (K00554)
- cytochrome P450 family 1 subfamily A2 [EC:1.14.14.1] (K07409)
- theobromine synthase [EC:2.1.1.159] (K12730)
- caffeine synthase [EC:2.1.1.160] (K12731)
- tRNA (guanine37-N1)-methyltransferase [EC:2.1.1.228] (K15429)
- toxoflavin synthase [EC:2.1.1.349] (K20331)
- methylxanthine N1-demethylase [EC:1.14.13.178] (K21722)
- methylxanthine N3-demethylase [EC:1.14.13.179] (K21723)
